BATF2 (basic leucine zipper transcription factor, ATF-like 2)
Signalling relations curated in SPIKE. Organism: Homo sapiens.

Interacts with: ATXN1 (Y2H) [PMID 16713569, 17145710]; DAZAP2 (Y2H) [PMID 16189514, 17145710]